Pathway figure: Checks and Balances: the Glucocorticoid Receptor and NFKB in Good Times and Bad
Paper: PMC5523465
Automatic matches of the figure's words to Homo sapiens gene names (unchecked): FKBP4, FKBP5, CORT, NR3C1
